N(7)-methylguanine-tRNA biosynthesis in Mycobacterium bovis (strain BCG / Pasteur 1173P2)

Class: tRNA modification

Member: tRNA (guanine-N(7)-)-methyltransferase, gene trmB (BCG_0245c), UniProt A1KF28, EC 2.1.1.33
  guanosine(46) in tRNA + S-adenosyl-L-methionine = N(7)-methylguanosine(46) in tRNA + S-adenosyl-L-homocysteine [RHEA:42708]
  Function: Catalyzes the formation of N(7)-methylguanine at position 46 (m7G46) in tRNA.
  Evidence for the pathway: by sequence model
